A pathway in Saccharomyces cerevisiae.

Interactions:
- PROTEIN leads to protein-geranylgeranyl-PP
- PROTEIN leads to O-D-MANNOSYL-PROTEIN
- PROTEIN leads to protein-biotin
- PROTEIN leads to protein-farnesyl-pp

Also drawn, without a connecting line: CDC43; BET2; BET4 (BET2); PMT1; PMT4; PMT2; PMT5; PMT3; PMT6; BPL1; ATP; biotin; RAM1; RAM2

Genes and proteins (11): PMT2, CDC43, PMT5, PMT3, BET2, PMT6, PMT1, PMT4, BPL1, RAM2, RAM1

Metabolites: pyrophosphate (CAS 2466-09-3), biotin (CAS 58-85-5), ATP (CAS 1927-31-7), geranylgeranyl-PP (CAS 6699-20-3)

Pathway name: Protein modifications
Organism: Saccharomyces cerevisiae. WikiPathways WP346.
Classified as: protein modification pathway

Enzymes involved in post-translational modification reactions.

Diagram labels: dolichol-phosphate; a protein; AMP